Gene cluster studied by experiment.
Organism: Echinicola pacifica DSM 19836
Genome: NZ_KB890760.1, 14002-39447
Loci: B050_RS0121320-B050_RS0121395
Evidence: enzyme activity assay, recombinant protein expression, NMR, HPLC, clone and expression
PMID: 38442258

Genes in order:

B050_RS0121320, 1-1293 (+): aminopeptidase P N-terminal domain-containing protein
B050_RS0121325, 1404-3113 (-): transporter, TC 8.A.46.1.5
B050_RS0121330, 3126-6281 (-): transporter, TC 1.B.14.6.1
B050_RS0121335, 6880-8976 (-): CAZyme, GH129
B050_RS0121340, 9012-10481 (-): hypothetical protein
B050_RS0121345, 10494-11933 (-): sulfatase
B050_RS0121350, 11942-13948 (-): CAZyme, GH127
B050_RS0121355, 13945-15510 (-): transporter, TC 2.A.1.1.55
B050_RS0121360, 15565-17265 (-): sulfatase
B050_RS0121365, 17599-18249 (-): bifunctional 4-hydroxy-2-oxoglutarate aldolase/2-dehydro-3-deoxy-phosphogluconate aldolase
B050_RS0121370, 18236-19189 (-): 2-dehydro-3-deoxygalactonokinase
B050_RS0121375, 19190-20635 (-): aldehyde dehydrogenase family protein
B050_RS0121380, 20610-21779 (-): mandelate racemase/muconate lactonizing enzyme family protein
B050_RS0121385, 21845-22858 (-): transporter, TC 2.A.7.6.1
B050_RS0121390, 23143-24471 (-): transporter, TC 2.A.8.1.6
B050_RS0121395, 24586-25446 (-): transcription factor, HTH_AraC,HTH_AraC,HTH_AraC,DBD-SUPERFAMILY + 0035607,DBD-SUPERFAMILY + 0035607,DBD-SUPERFAMILY + 0035607

Name of this entry: carrageenan degradation locus of Echinicola pacifica DSM 19836 (PUL0733).